Organism: Homo sapiens

Regulation collected from pathway and interaction resources:
OPRM1 (Mu-type opioid receptor) acts on [this gene product] [Cellinker, HINT, IntAct, Lit-BM-17; PMID 20214800, 23840749, 28298427]
AR (Androgen receptor) regulates transcription of [this gene product] [HTRIdb; PMID 20610535]
FOXP3 (Forkhead box protein P3) regulates transcription of [this gene product] [HTRIdb; PMID 20554955]
hsa-miR-31* targets the mRNA of [this gene product] [miRTarBase; PMID 33007980]

Intercellular roles and location: adhesion, cell adhesion, extracellular, intracellular, plasma membrane, plasma membrane transmembrane, receptor, transmembrane

Target: WLS
Identifier: Q5T9L3
Protein name: Protein wntless homolog